Relations of Homo sapiens RPL17P33 in Comparative Toxicogenomics Database, through Pathway Commons
This database curates links between chemicals and genes. Its gene-to-gene pairs are inferred by rule, often only because both genes are linked to the same chemical, so the cited papers may not show a direct effect.

RPL17P33 has its expression controlled by INS [PMID 28628672].
RPL17P33 is affected by 3-isobutyl-1-methyl-7H-xanthine [PMID 28628672]; bisphenol A [PMID 28628672]; bisphenol F [PMID 28628672]; dexamethasone [PMID 28628672]; indometacin [PMID 28628672]; thapsigargin [PMID 29453283].